chlorobenzilate
Homo sapiens, Comparative Toxicogenomics Database, MeSH C004659

Chlorobenzilate results in increased activity of protein:
- ESR1 (PMID 15064155)

Interactions in context:
- chlorobenzilate inhibits the reaction [[6-fluorotestosterone co-treated with Norgestrel] binds to and results in increased activity of AR protein] (PMID 33049310)
- chlorobenzilate inhibits the reaction [Metribolone results in increased activity of AR protein] (PMID 18324785)
- Dihydrotestosterone inhibits the reaction [chlorobenzilate results in increased activity of AR protein] (PMID 15064155)
- chlorobenzilate binds to and results in increased activity of ESR1 protein (PMID 33049310)
- chlorobenzilate binds to and results in increased activity of NR1I2 protein (PMID 21115097, 33049310)
- chlorobenzilate binds to and results in increased activity of PPARG protein (PMID 33049310)
- chlorobenzilate binds to and results in increased activity of THRA protein (PMID 33049310)
